TENC1: innate immunity interactions
Curated in InnateDB. Organism: Homo sapiens.

- TENC1 interacts with AXL (physical association). two hybrid, PMID 12470648; coimmunoprecipitation, kidney cell line, PMID 12470648; affinity chromatography technology, PMID 12470648
- TENC1 physically interacts with ITGB7 (physical interaction). pull down, PMID 12606711